AHBA synthesis associated protein
KEGG ortholog K16017
Symbol: rifM, asm45

## Reactions catalysed
UDP-kanosamine <=> Kanosamine (R06587)

## Pathways
Biosynthesis of ansamycins (map01051)
Biosynthesis of secondary metabolites (map01110)
